Defective CYP21A2 causes AH3

Organism: Homo sapiens
Source: Reactome R-HSA-5579021

Steroid 21-hydroxylase (CYP21A2) specifically catalyses the 21-hydroxylation of steroids which is required for the adrenal synthesis of mineralocorticoids and glucocorticoids. Defects in CYP21A2 can cause adrenal hyperplasia 3 (AH3; MIM:201910), a form of congenital adrenal hyperplasia (CAH) where cortisol synthesis is defective. This results in increased ACTH levels, causing overproduction and accumulation of cortisol precursors, particularly 17-hydroxyprogesterone (17HPROG). The resultant excessive production of androgens causes virilization. 21-hydroxylase deficiency accounts for more than 90% of CAH cases and ranges from mild to complete loss of activity (White et al. 2000, White & Bachega 2012).
PMID: 23044877, 10857554

Part of: Metabolic disorders of biological oxidation enzymes

Steps:

Step 1: Defective CYP21A2 does not 21-hydroxylate PROG
Failed reaction: it does not take place, and no products form. Normal inputs: NADPH + P4 + O2 + H+
Location: cytosol
Defective catalyst: CYP21A2 mutants [endoplasmic reticulum membrane], lacking its normal steroid 21-monooxygenase activity (EC 1.14.14.16)
Steroid 21-hydroxylase (CYP21A2) specifically catalyses the 21-hydroxylation of steroids which is required for the adrenal synthesis of mineralocorticoids and glucocorticoids. Defects in CYP21A2 can cause adrenal hyperplasia 3 (AH3; MIM:201910), a form of congenital adrenal hyperplasia (CAH) where cortisol synthesis is defective. This results in increased ACTH levels, causing overproduction and accumulation of cortisol precursors, particularly 17-hydroxyprogesterone (17HPROG). The resultant excessive production of androgens causes virilization. The most severe form of CAH caused by CYP21A2 is known as salt-wasting (SW), which is due to complete or almost complete loss of enzymatic activity. CYP21A2 mutations causing SW include G292S, V237E, Q318*, W406*, E380D (Wedell et al. 1992, White et al. 1998, Robins et al. 2005, Wedell & Luthman 1993, Kirby-Keyser et al. 1997).
Where:
  P4 = progesterone
  CYP21A2 mutants = any of CYP21A2 E380D, CYP21A2 G292S, CYP21A2 Q318*, CYP21A2 V237E, CYP21A2 W406*
PMID: 1496017, 8518786, 9067760, 15623806, 3267225

Members (1): CYP21A2